A compound

## Properties
Formula: C24H34O4S
Exact mass: 418.2178
Mol weight: 418.5894

The compound described above: 17beta-Hydroxy-4-mercaptoandrost-4-en-3-one 4-acetate 17-propionate
KEGG compound C15180

## Cross-references
PubChem: 17396177
ChEBI: 79698
NIKKAJI: J2.790.284G
